HutC regulon
Vibrio harveyi ATCC BAA-1116, RegPrecise 3

Biological process: Histidine utilization
Effector: cis-Urocanic acid
Regulator family: GntR/Others
Regulator locus tag: VIBHAR_02076
Regulog: HutC - Vibrionales
Regulator type: Transcription factor
Regulation mode: repressor
Size: 5 genes in 2 operons
Method: comparative genomics reconstruction; positions are relative to the first gene's start codon

Regulated operons:
Operon hutI-hutG2-hutU-hutH
  Site: TTATTTGTATATACATTTAA at -47 (score 6)
  hutI (VIBHAR_02075): Imidazolonepropionase (EC 3.5.2.7)
  hutG2 (VIBHAR_02074): Formiminoglutamase (EC 3.5.3.8)
  hutU (VIBHAR_02073): Urocanate hydratase (EC 4.2.1.49)
  hutH (VIBHAR_02072): Histidine ammonia-lyase (EC 4.3.1.3)
Operon hutC
  Site: CTATTTGTATAGTCAATTAA at -32 (score 5)
  hutC (VIBHAR_02076): Histidine utilization repressor, GntR family
